Organism: Neisseria meningitidis serogroup C (strain 053442)

Sub-pathway: nicotinate D-ribonucleotide from nicotinate
Step 1 of 1: Nicotinate phosphoribosyltransferase, gene pncB (NMCC_1410), UniProt A9M0T9, EC 6.3.4.21
  5-phospho-alpha-D-ribose 1-diphosphate + nicotinate + ATP + H2O = nicotinate beta-D-ribonucleotide + ADP + phosphate + diphosphate [RHEA:36163]
  Function: Catalyzes the synthesis of beta-nicotinate D-ribonucleotide from nicotinate and 5-phospho-D-ribose 1-phosphate at the expense of ATP.
  Evidence for the pathway: by sequence model

Sub-pathway: deamido-NAD(+) from nicotinate D-ribonucleotide
Step 1 of 1: Probable nicotinate-nucleotide adenylyltransferase, gene nadD (NMCC_0175), UniProt A9M0D0, EC 2.7.7.18
  nicotinate beta-D-ribonucleotide + ATP + H(+) = deamido-NAD(+) + diphosphate [RHEA:22860]
  Function: Catalyzes the reversible adenylation of nicotinate mononucleotide (NaMN) to nicotinic acid adenine dinucleotide (NaAD).
  Evidence for the pathway: by sequence model

Sub-pathway: quinolinate from iminoaspartate
Step 1 of 1: Quinolinate synthase, gene nadA (NMCC_1750), UniProt A9M2J9, EC 2.5.1.72
  iminosuccinate + dihydroxyacetone phosphate => quinolinate + phosphate + 2 H2O + H(+) [RHEA:25888]
  Cofactors: [4Fe-4S] cluster
  Location: Cytoplasm
  Function: Catalyzes the condensation of iminoaspartate with dihydroxyacetone phosphate to form quinolinate.
  Evidence for the pathway: by sequence model

Pathway: NAD(+) biosynthesis (cofactor biosynthesis) in Neisseria meningitidis serogroup C (strain 053442).
